# pyroglutamyl-peptidase II
KEGG ortholog K01306
Symbol: TRHDE
EC: 3.4.19.6

Functional classification:
* KEGG Orthology (KO) > Brite Hierarchies > Protein families: metabolism > Peptidases and inhibitors
* Enzymes > 3. Hydrolases > 3.4  Acting on peptide bonds (peptidases) > 3.4.19  Omega peptidases > 3.4.19.6  pyroglutamyl-peptidase II
* Peptidases and inhibitors > Metallo peptidases > Family M1

Genes in model organisms:
* Homo sapiens (human): TRHDE
* Mus musculus (house mouse): Trhde
* Rattus norvegicus (rat): Trhde
* Danio rerio (zebrafish): trhde.1, trhde.2

References:
* O'Connor B and O'Cuinn G. Purification of and kinetic studies on a narrow specificity synaptosomal membrane pyroglutamate aminopeptidase from guinea-pig brain. Eur J Biochem 150:47-52 (1985) PMID:2862039
* Schomburg L et al. Human TRH-degrading ectoenzyme cDNA cloning, functional expression, genomic structure and chromosomal assignment. Eur J Biochem 265:415-22 (1999) doi:10.1046/j.1432-1327.1999.00753.x
